Curated chemical-gene interactions, Comparative Toxicogenomics Database
Organism: Ovis aries

Effects on cell and tissue processes:
- the compound inhibits the reaction [[Lidocaine co-treated with Ritodrine] results in decreased regulation of blood pressure], in Cardiovascular System (PMID 8017645)

Compound: Ephedrine (MeSH D004809)
